Pathway figure: Coenzyme Q10biosynthetic pathway and electron transport role in the mitochondrial respiratory chain
Paper: CoQ10 deficiencies and MNGIE: Two Treatable Mitochondrial Disorders. Michio Hirano, et al. Biochim Biophys Acta. ;1820(5):625-631. PMC3319470, F1
Candidate Homo sapiens genes, from OCR of the figure and alias matching: PDSS1, PDSS2, COQ5, COQ7, COQ6, COQ3, COQ4, COQ9, ETFDH, MT-ND4, MT-ND1, MT-ND4L, MT-ND2, MT-CYB, MT-ND3, MT-ND5, MT-ND6

Caption: Coenzyme Q10biosynthetic pathway and electron transport role in the mitochondrial respiratory chain. Red arrows indicate coenzyme Q10biosynthetic pathway.
